Organism: Homo sapiens

Regulation collected from pathway and interaction resources:
- Binding partners, no direction known: MTMR9 [HINT, HPRD, IntAct, SPIKE; PMID 22647598, 27880917, 33961781, 16189514, 29892012, 31515488]

Intercellular roles and location: intracellular

Target: MTMR8
Identifier: Q96EF0
Protein name: Phosphatidylinositol-3,5-bisphosphate 3-phosphatase MTMR8